N-acetyl-DL-methionine (cpd24446) in ModelSEED biochemistry

formula C6H9NO4S, charge -2, mass 193.0; SMILES CSCCC(NC(=O)[O-])C(=O)[O-]; InChIKey LWQBAQJPCYBWJQ-UHFFFAOYSA-L

Synonyms: acetyl-DL-methionine

MetaCyc CPD-3738

Formed in:
- H2O [inside] + ATP [inside] + N-acetyl-DL-methionine [outside] => ADP [inside] + Phosphate [inside] + H+ [inside] + N-acetyl-DL-methionine [inside] (rxn43229)